Text mining of the figure suggests these Homo sapiens genes: LARGE1, TGFB1, ZFYVE9, SAR1A, SMAD2, SMAD1, SMAD4, SMAD5, SMAD6, SMAD7, SMAD9, SMAD3, S100A10, EXOSC3

Caption: PRO mapping to the Reactome TGF-beta signaling pathway. The pathway described herein corresponds to REACT_6844. Each step in the pathway is described by a Reactome event ID. Bold PRO IDs indicate objects that undergo some modification that is relevant for function (the modified form is underlined). The names in the boxes represent the names of the complexes or molecules involved in the processes, not of the PRO terms.
Paper: TGF-beta signaling proteins and the Protein Ontology. Cecilia N Arighi, et al. BMC Bioinformatics. 2009;10(Suppl 5):S3-S3. PMC2679403, F4
Pathway figure: PRO mapping to the Reactome TGF-beta signaling pathway
